# RAD6-UBR2 ubiquitin ligase complex
Organism: Saccharomyces cerevisiae S288C
Complex Portal accession: CPX-2935
Also called: RAD6-UBR2 complex; UBC2-UBR2 complex; RAD6/UBC2-UBR2 complex; UBC2-UBR2 ubiquitin ligase complex; RAD6/UBC2-UBR2 ubiquitin ligase complex

Ubiquitin ligase complex. May act in a quality control pathway for proteins synthesized on cytosolic ribosomes. UBR2 is a paralog of UBR1 (P19812) but lacks the conserved sequence motifs required for N-end rule degradation.

Gene Ontology: RAD6-UBR2 ubiquitin ligase complex (GO:1990305); ubiquitin-dependent protein catabolic process via the N-end rule pathway (GO:0071596); protein ubiquitination (GO:0016567); ubiquitin-protein transferase activity (GO:0004842)

Components:
RAD6 (Ubiquitin-conjugating enzyme E2 2, UniProt P06104)
UBR2 (E3 ubiquitin-protein ligase UBR2, UniProt Q07963)

EC: 2.3.2.23, 2.3.2.27
Evidence: physical interaction evidence used in manual assertion (ECO:0000353); intact:EBI-9103652
References: PMID 15504724